MNXR163579: ent-cassadiene hydroxylase

Reaction: ent-cassa-12,15-dien-2beta-ol + [Reduced NADPH---hemoprotein reductase] + O2 = [Oxidized NADPH---hemoprotein reductase] + ent-cassa-12,15-dien-2-one + 2 H2O
Not balanced or not checked.
Compounds:
- ent-cassa-12,15-dien-2beta-ol (MNXM147757; chebi:138967), C20H32O, charge 0, SMILES C=CC1=CC[C@@H]2[C@H](CC[C@@H]3C(C)(C)C[C@H](O)C[C@@]23C)[C@@H]1C
- [Reduced NADPH---hemoprotein reductase] (MNXM728239; keggC:C03024)
- O2 (MNXM735438; chebi:15379), O2, charge 0, SMILES O=O
- [Oxidized NADPH---hemoprotein reductase] (MNXM729103; keggC:C03161)
- ent-cassa-12,15-dien-2-one (MNXM745663; chebi:138969), C20H30O, charge 0, SMILES C=CC1=CC[C@@H]2[C@H](CC[C@@H]3C(C)(C)CC(=O)C[C@@]23C)[C@@H]1C
- H2O (WATER; mnx:WATER), H2O, charge 0, SMILES [H]O[H]
EC numbers: 1.14.14.69 (ent-cassadiene hydroxylase)

The same reaction in each source database:
- KEGG R11983: ent-Cassa-12,15-dien-2beta-ol + [Reduced NADPH---hemoprotein reductase] + Oxygen <=> ent-Cassa-12,15-dien-2-one + [Oxidized NADPH---hemoprotein reductase] + 2 H2O
